benzaldehyde
Anopheles gambiae, Comparative Toxicogenomics Database, MeSH C032175

Effects on cell and tissue processes:
- benzaldehyde results in increased olfactory behavior (PMID 20797863)
- benzaldehyde results in increased positive regulation of negative chemotaxis (PMID 20797863)
